Pathway figure: Metabolic Adaptations and Therapies in Cardiac Hypoxia
Paper: Metabolic Adaptations and Therapies in Cardiac Hypoxia. Huili Li, et al. JACC Basic Transl Sci. 2025 Jun;10(6). PMC12230486, F3
Candidate Homo sapiens genes, from OCR of the figure and alias matching: CD36, MERTK, VEGFC, VEGFA, TIMD4

Caption: Description of the Interaction Between Macrophages and Other Cells During Myocardial HypoxiaHypoxia induces the release of reactive oxygen species (ROS) and MCP-1 from myocardial and endothelial cells, attracting monocytes that differentiate into macrophages. Oxidized low-density lipoprotein (ox-LDL) enters macrophages via the CD36 receptor, activating the nuclear factor (NF)-κB signaling pathway and triggering an inflammatory response. Hypoxia-inducible factor 1 (HIF-1) stabilizes and regulates the expression of various genes, including proinflammatory factors (such as tumor necrosis factor [TNF]-α and interleukin [IL]-1β) and PPARγ, further promoting CD36 expression and lipid metabolism. ROS activates the NF-κB pathway through Toll-like receptors (TLRs), leading to macrophages secreting transforming growth factor (TGF)-β and vascular endothelial growth factor (Vegf), which regulate endothelial cell function and promote myofibroblast formation. This process results in arterial wall necrosis and stress, ultimately causing myocardial cell damage and necrosis. MerTK = tyrosine kinase Mer; TIMD4+ = TMEM161B-mediated immune defense 4; Treg = T regulatory cell; other abbreviations as in Figure 2
